SynGO synapse annotation of Cdh11
Organism: Mus musculus
Type: Gene Ontology causal activity model
Rationale: Fig. 3 Legend: -Literal "Double-immunofluorescence staining for cad11 and synaptophysin or GluR1 in cultured hippocampal neurons. (A) Double-staining for cad11 (green) and synaptophysin (red). (B) Double-staining for cad11 (green) and GluR1 (red). Insets show enlargement of the portions enclosed with rectangles. mAb 2F9D9 was used for the cad11 staining. Arrowheads point to examples of sites in which the two color signals overlapped." Discussion: -Literal: "This study demonstrated that cad11 proteins were densely distributed in synaptic zones of the hippocampus, and their distribution overlapped with that of synaptophysin and GluR1 in cultured hippocampal neurons, suggesting that they were associated with at least a certain population of synapse.". Experimental description: M&Ms Section: "Immunocytochemistry for Cultured Hippocampal Neurons" -Literal: "Briefly, hippocampi were dissected from E17 mouse embryos and dissociated ..."

Annotated activities:
1. activity of Cdh11 [cell-based assay, immunodetection assay, wide-field fluorescence microscopy: PMID 10860580]
   occurs in: synapse (part of glutamatergic synapse (part of hippocampal formation)) [PMID 10860580]

Gene products: Cdh11